A glycan

Properties
* Composition: (Fuc4NFo)1 (Rha4NAc)2 (*)2

The glycan described above: (Fuc4NFo)1 (Rha4NAc)2 (*)2
KEGG glycan G12916

Comment
* Fuc4NFo:4-formamido-4,6-dideoxy-D-galactopyranose

References
* Leone S et al. The structure of the O-polysaccharide from Pseudomonas stutzeri OX1 containing two different 4-acylamido-4,6-dideoxy-residues, tomosamine and perosamine. Carbohydr Res 340:651-6 (2005) PMID:15721336
